8-(N,N-diethylamino)octyl-3,4,5-trimethoxybenzoate
Mammalia, Comparative Toxicogenomics Database, MeSH C006014

8-(N,N-diethylamino)octyl-3,4,5-trimethoxybenzoate results in decreased activity of protein:
- ITPR1 (PMID 15326217)
